Bcl2a1d (MGI:MGI:1278325)
GO-CAM causal activity model. Organism: Mus musculus.

Annotated activities:
- Bcl2a1d has cysteine-type endopeptidase inhibitor activity involved in apoptotic process [PMID 15728238]
- Bcl2a1d acts causally upstream of or within obsolete negative regulation of cysteine-type endopeptidase activity [PMID 15728238]
- Bcl2a1d acts causally upstream of or within T cell receptor signaling pathway [PMID 15728238]
- Bcl2a1d acts causally upstream of or within T cell differentiation [PMID 15728238]